iCstr1115FB23 (BioModels MODEL2304270002): Porphyrin metabolism
Organism: Corynebacterium striatum
16 reactions and 16 genes.

reaction | equation | compartment | EC | gene rule | PMID
Ferrochelatase | Fe2+ + Protoporphyrin => 2 H+ + Protoheme C34H30FeN4O4 | default | 4.99.1.1 | I6I72_RS00555 [I6I72_00555] | -
Heme O synthase | Farnesyl diphosphate + H2O + Protoheme C34H30FeN4O4 => Heme O C49H56FeN4O5 + Diphosphate | default | 2.5.1.- | I6I72_RS00680 [I6I72_00680] | -
Ferroxidase | 4 Fe2+ + 4 H+ + O2 => 4 Iron (Fe3+) + 2 H2O | default | 1.16.3.1 | I6I72_RS01540 [I6I72_01540] or I6I72_RS02320 [I6I72_02320] | -
L threonine kinase | ATP + L-Threonine => ADP + H+ + L-Threonine O-3-phosphate | default | 2.7.1.177 | pknB [I6I72_07065] | -
Coproporphyrinogen oxidase (O2 required) | Coproporphyrinogen III + 2 H+ + O2 => 2 CO2 + 2 H2O + Protoporphyrinogen IX | default | 1.3.3.3 | hemW [I6I72_10930] | -
Oxygen Independent coproporphyrinogen-III oxidase | 2 S-Adenosyl-L-methionine + Coproporphyrinogen III => 2 CO2 + 2 5'-Deoxyadenosine + 2 L-Methionine + Protoporphyrinogen IX | default | 1.3.98.3, 1.3.99.22 | hemW [I6I72_10930] | -
Glutamate-1-semialdehyde aminotransferase | L-Glutamate 1-semialdehyde <=> 5-Amino-4-oxopentanoate | default | 5.4.3.8 | hemL [I6I72_05225] | -
Porphobilinogen synthase | 2 5-Amino-4-oxopentanoate => 2 H2O + H+ + Porphobilinogen | default | 4.2.1.24 | hemB [I6I72_05280] | -
Hydroxymethylbilane synthase | H2O + 4 Porphobilinogen => Hydroxymethylbilane + 4 Ammonium | default | 2.5.1.61, 4.3.1.8 | hemC [I6I72_05290] | -
Uroporphyrinogen-III synthase | Hydroxymethylbilane => H2O + Uroporphyrinogen III | default | 4.2.1.75 | I6I72_RS05285 [I6I72_05285] | -
Uroporphyrinogen methyltransferase | 2 S-Adenosyl-L-methionine + Uroporphyrinogen III => 2 S-Adenosyl-L-homocysteine + Dihydrosirohydrochlorin + H+ | default | 2.1.1.107 | cobA [I6I72_03460] | -
Sirohydrochlorin dehydrogenase (NAD) | Dihydrosirohydrochlorin + Nicotinamide adenine dinucleotide => 2 H+ + Nicotinamide adenine dinucleotide - reduced + Sirohydrochlorin | default | 1.3.1.76 | cobA [I6I72_03460] | -
Sirohydrochlorin ferrochelatase | Fe2+ + Sirohydrochlorin => 2 H+ + Siroheme C42H36FeN4O16 | default | 4.99.1.4 | cobA [I6I72_03460] or I6I72_RS03470 [I6I72_03470] | -
Uroporphyrinogen decarboxylase (uroporphyrinogen III) | 4 H+ + Uroporphyrinogen III => 4 CO2 + Coproporphyrinogen III | default | 4.1.1.37 | hemE [I6I72_05265] | -
Glutamyl-tRNA reductase | L-Glutamyl-tRNA(Glu) + H+ + Nicotinamide adenine dinucleotide phosphate - reduced => L-Glutamate 1-semialdehyde + Nicotinamide adenine dinucleotide phosphate + TRNA (Glu) | default | 1.2.1.70 | I6I72_RS05295 [I6I72_05295] | -
Glutamyl-tRNA synthetase | ATP + L-Glutamate + TRNA (Glu) => AMP + L-Glutamyl-tRNA(Glu) + Diphosphate | default | 6.1.1.17, 6.1.1.24 | gltX [I6I72_00995] or gluQRS [I6I72_06305] | -